Organism: Homo sapiens

Regulation collected from pathway and interaction resources:
- MAPK10 (Mitogen-activated protein kinase 10) activates (majority of sources) or inhibits [this gene product] [BEL-Large-Corpus, HPRD, HPRD-phos, PhosphoNetworks, PhosphoPoint, PhosphoSite, SIGNOR, iPTMnet, phosphoELM; PMID 15302935, 16964243, 17287340, 17322306, 17924679, 18212344, 18452278, 18669648, 18691976, 18767875, 19413330, 19415658, 19651622, 19664994, 19664995, 20068231, 20166139, 20230923, 11231586, 11259409, 10329716, 16083285, 17081983, 15212693]
- PRKCD (Protein kinase C delta type) inhibits (majority of sources) or activates [this gene product] [BEL-Large-Corpus, HPRD, PhosphoNetworks, PhosphoPoint, PhosphoSite, REACH, SIGNOR, Sparser, Wang, iPTMnet, phosphoELM; PMID 10329716, 11231586, 11259409, 15302935, 16083285, 16964243, 17081983, 25104022, 15212693]
- SRC (Proto-oncogene tyrosine-protein kinase Src) activates (majority of sources) or inhibits [this gene product] [HINT, HPRD, HPRD-phos, Li2012, Lit-BM-17, PhosphoPoint, PhosphoSite, REACH, SIGNOR, SPIKE, Sparser, iPTMnet, phosphoELM; PMID 16854432, 17178840, 12052863, 7516469, 24642125, 21184736, 16713569, 7592945]
- MAPK1 (Mitogen-activated protein kinase 1) acts on [this gene product] [PhosphoSite, iPTMnet; PMID 11231586, 11259409, 16564677, 20960454, 24236111, 25410660]
- AURKA (Aurora kinase A) acts on [this gene product] [HINT, PhosphoSite, RLIMS-P, Sparser, iPTMnet; PMID 21821029, 28218735, 31110205, 22852086, 26782714]
- PRMT1 (Protein arginine N-methyltransferase 1) acts on [this gene product] [HINT, HPRD, IntAct, REACH, SPIKE; PMID 12183049, 19101556, 12529443, 16713569]
- FYN (Tyrosine-protein kinase Fyn) acts on [this gene product] [HINT, HPRD, PhosphoPoint, SPIKE; PMID 7516469, 9185665, 16713569]
- MAPK3 (Mitogen-activated protein kinase 3) inhibits [this gene product] [HPRD, PhosphoNetworks, PhosphoSite, SIGNOR, iPTMnet, phosphoELM; PMID 11231586, 11259409, 16564677]
- MDM2 (E3 ubiquitin-protein ligase Mdm2) inhibits [this gene product] [BioGRID, HINT, InnateDB, SPIKE; PMID 19249676, 23092970, 16360036]
- ADRB2 (Beta-2 adrenergic receptor) acts on [this gene product] [Cellinker, InnateDB; PMID 23798571, 25402006]
- CDK1 (Cyclin-dependent kinase 1) acts on [this gene product] [HPRD, NetworKIN, PhosphoSite, iPTMnet, phosphoELM; PMID 17570479, 27851963]
- CSK (Tyrosine-protein kinase CSK) acts on [this gene product] [HPRD, PhosphoPoint, SPIKE; PMID 12052863, 16713569]
- E2F1 (Transcription factor E2F1) inhibits [this gene product] [SPIKE; PMID 17001603, 19541929]
- HCK (Tyrosine-protein kinase HCK) acts on [this gene product] [HPRD, PhosphoPoint, SPIKE; PMID 12029088, 17145710]
- ITK (Tyrosine-protein kinase ITK/TSK) acts on [this gene product] [HPRD, PhosphoPoint, SPIKE; PMID 8810341, 16713569]
- MAPK8 (Mitogen-activated protein kinase 8) activates [this gene product] [HPRD, PhosphoNetworks, PhosphoSite, SIGNOR, iPTMnet, phosphoELM; PMID 11231586, 11259409]
- TYK2 (Non-receptor tyrosine-protein kinase TYK2) activates [this gene product] [HuRI, IntAct, Wang; PMID 25416956, 29892012]
- ATR (Serine/threonine-protein kinase ATR) acts on [this gene product] [SPIKE; PMID 17478428]
- CDK2 (Cyclin-dependent kinase 2) acts on [this gene product] [HPRD, PhosphoSite, Sparser, iPTMnet, phosphoELM; PMID 30836866]
- LYN (Tyrosine-protein kinase Lyn) activates [this gene product] [HPRD, PhosphoNetworks, PhosphoPoint, Wang; PMID 7516469]
- Signalling regulators without a cited paper, each activates [this gene product]: AKT1, BMX, BTK, CDK4, CSNK2A1, CSNK2A2, EPHB3, FGR, LCK, NEK3, PAK1, PDPK1, PRKACA, PRKCZ, RET, RPS6KB1, SCYL2, SRPK1, WEE1 [PhosphoNetworks, Wang]; GSK3B, PRKCH, PTK2B, SYK [Wang]
- Signalling regulators without a cited paper, each acts on [this gene product]: ATM [SPIKE]; FASTK [PhosphoPoint]
- AR (Androgen receptor) regulates transcription of [this gene product] [HTRIdb; PMID 20610535]
- FOXP3 (Forkhead box protein P3) regulates transcription of [this gene product] [HTRIdb; PMID 20554955]
- SREBF1 (Sterol regulatory element-binding protein 1) induces transcription of [this gene product] [GOA; PMID 31501273]
- hsa-miR-148a targets the mRNA of [this gene product] [miRTarBase; PMID 33931969]
- hsa-miR-21 targets the mRNA of [this gene product] [miR2Disease, miRDeathDB, miRTarBase; PMID 18829576]
- hsa-miR-21* targets the mRNA of [this gene product] [miRDeathDB; PMID 18829576]
- hsa-miR-450a-5p targets the mRNA of [this gene product] [miRTarBase; PMID 18230805]
- Phosphorylation at Tyr72 by SRC [HPRD, KEA, PhosphoSite, SIGNOR; PMID 12052863]
- Phosphorylation at Ser216 by MAPK10 [HPRD, KEA, PhosphoNetworks, PhosphoSite, SIGNOR, phosphoELM; PMID 16964243, 17322306, 17924679, 18212344, 18452278, 18669648, 18691976, 18767875, 19413330, 19415658, 19651622, 19664994, 19664995, 20068231, 20230923, 11259409, 17081983]; MAPK8 [HPRD, PhosphoSite, SIGNOR, phosphoELM; PMID 11259409]; CDK2 [HPRD, PhosphoSite, Sparser, phosphoELM; PMID 30836866]; CDK1 [HPRD, PhosphoSite, phosphoELM]
- Phosphorylation at Tyr225 by SRC [HPRD, KEA, PhosphoSite, SIGNOR; PMID 12052863]
- Phosphorylation at Tyr230 by SRC [HPRD, KEA, Li2012, PhosphoSite, SIGNOR, phosphoELM; PMID 12052863]
- Phosphorylation at Tyr234 by SRC [HPRD, KEA, PhosphoSite, SIGNOR, phosphoELM; PMID 12052863]
- Phosphorylation at Tyr236 by SRC [HPRD, KEA, PhosphoSite, SIGNOR, phosphoELM; PMID 12052863]
- Phosphorylation at Ser284 by MAPK10 [HPRD, KEA, PhosphoNetworks, PhosphoSite, SIGNOR, phosphoELM; PMID 15302935, 16964243, 17287340, 18452278, 18691976, 18767875, 19413330, 19415658, 19651622, 19664994, 19664995, 20068231, 20166139, 10329716, 11231586, 11259409, 16083285, 17081983]; PRKCD [BEL-Large-Corpus, HPRD, KEA, PhosphoSite, phosphoELM; PMID 10329716, 11231586, 11259409, 15302935, 16083285, 16964243, 17081983, 15212693]; MAPK3 [HPRD, PhosphoNetworks, PhosphoSite, SIGNOR, phosphoELM; PMID 11231586, 16564677, 11259409]; CDK2 [PhosphoSite, Sparser; PMID 30836866]; MAPK1 [PhosphoSite]
- Phosphorylation at Ser302 by PRKCD [HPRD, KEA, PhosphoSite, REACH, SIGNOR, Sparser, phosphoELM; PMID 10329716, 25104022]
- Phosphorylation at Ser353 by MAPK10 [BEL-Large-Corpus, HPRD, KEA, PhosphoNetworks, PhosphoSite, SIGNOR, phosphoELM; PMID 11231586, 11259409, 15212693]; MAPK3 [HPRD, KEA, PhosphoNetworks, PhosphoSite, phosphoELM; PMID 11231586, 11259409]; MAPK8 [HPRD, KEA, PhosphoSite, SIGNOR, phosphoELM; PMID 11231586, 11259409]
- Phosphorylation at Ser379 by AURKA [PhosphoSite, RLIMS-P, Sparser; PMID 21821029, 22852086, 26782714]
- Phosphorylation at Tyr380 by SRC [HPRD, KEA, PhosphoSite, SIGNOR, phosphoELM; PMID 12052863]
- Phosphorylation at Tyr458 by SRC [PhosphoSite, REACH, Sparser; PMID 21184736]
- Binding partners, no direction known: ABI2 [HuRI, IntAct; PMID 25416956, 29892012]; CEBPB [HPRD, SPIKE; PMID 9553145, 16713569]; CIRBP [HuRI, IntAct; PMID 21516116, 22365833, 25416956, 29892012]; CNNM3 [HPRD, HuRI, SPIKE; PMID 16189514, 16713569]; DDX1 [HPRD, SPIKE; PMID 12183465, 16713569]; DIDO1 [HPRD, SPIKE; PMID 16189514, 16713569]; GFI1B [HPRD, SPIKE; PMID 16713569]; GRAP2 [HPRD, SPIKE; PMID 16189514, 16713569]; GRB2 [HINT, IntAct, Lit-BM-17, SPIKE; PMID 12577067, 20936779, 21988832, 25416956, 19380743, 17145710]; HMGB1 [HINT, HPRD, SPIKE; PMID 11748221, 16713569]; HNRNPD [HINT, InnateDB, Lit-BM-17; PMID 35271311, 26318153, 22365833, 26496610]; [this gene product] [DIP, HINT, HPRD, HuRI, IntAct, Lit-BM-17, NetPath; PMID 16004877, 10772858, 16189514, 22365833, 25416956, 29892012, 32499643, 15860232]; HNRNPL [HINT, HPRD, IntAct, Lit-BM-17, SPIKE; PMID 10772858, 10809782, 33174841, 35271311, 16713569]; HNRNPLL [HINT, HuRI, IntAct; PMID 26871637, 25416956, 29892012, 32296183]; KHDRBS2 [HPRD, HuRI, IntAct, SPIKE; PMID 16189514, 30886144, 32296183, 16713569]; KHDRBS3 [HPRD, HuRI, SPIKE; PMID 16189514, 16713569]; MATR3 [HPRD, HuRI, IntAct, SPIKE; PMID 16189514, 25416956, 32296183, 16713569]; NCK2 [HINT, HPRD, SPIKE; PMID 11557983, 16189514, 16713569]; NPDC1 [HPRD, HuRI, SPIKE; PMID 16189514, 16713569]; PCBP1 [HPRD, SPIKE; PMID 16713569]; PCBP2 [HPRD, Lit-BM-17, SPIKE; PMID 10772858, 16713569]; PRPF31 [HINT, HuRI, IntAct; PMID 25910212, 27107012, 32296183]; PRR3 [HINT, HuRI, IntAct; PMID 33961781, 25416956, 29892012]; PTBP1 [Lit-BM-17, SPIKE; PMID 10772858]; QKI [HPRD, HuRI, IntAct, Lit-BM-17, SPIKE; PMID 16189514, 16713569, 25416956, 29892012]; RBM14 [HINT, IntAct; PMID 26871637, 35271311]; RBM3 [HINT, HuRI, IntAct, SPIKE; PMID 35271311, 25416956, 16713569]; RBM41 [HPRD, SPIKE; PMID 16189514, 17145710]; RBM42 [HINT, HPRD, IntAct, SPIKE; PMID 35271311, 16189514, 22365833, 29892012]; RBM7 [HPRD, SPIKE; PMID 16189514, 16713569]
- Binding partners, no direction known: RBMX [HINT, HPRD, HuRI, IntAct, SPIKE; PMID 10749975, 16189514, 21516116, 22365833, 25416956, 32296183, 16713569]; RBMY1F [HuRI, IntAct; PMID 21516116, 25416956]; SAFB [HPRD, SPIKE; PMID 10809782, 16713569]; SNRPA [HINT, HuRI, IntAct; PMID 35271311, 22365833, 25416956]; SORBS3 [HPRD, HuRI, IntAct, SPIKE; PMID 16189514, 25416956, 17145710]; SRSF3 [HPRD, HuRI, SPIKE; PMID 10809782, 16713569]; TBP [HPRD, MPPI, SPIKE; PMID 8628302]; TOP1 [HINT, SPIKE; PMID 15848144, 35271311, 17145710]; UBE2I [HPRD, SPIKE; PMID 16189514, 16713569]; VAV1 [HINT, HPRD, NetPath, SPIKE, Wang; PMID 7862126, 8051112, 15860232, 16713569]; WBP4 [HINT, SPIKE; PMID 16055720, 28838205]; YBX1 [HPRD, SPIKE; PMID 10809782, 16713569]; YTHDC1 [HuRI, IntAct; PMID 25416956, 29892012]

Intercellular roles and location: adhesion, cell adhesion, intracellular, plasma membrane
NetPath pathways: B cell receptor (BCR)

Target: HNRNPK
Identifier: P61978
Protein name: Heterogeneous nuclear ribonucleoprotein K